Organism: Pseudomonas aeruginosa PAO1
Source: PAMDB

Proteins:
formyltetrahydrofolate deformylase (purU2, PA5420); formyltetrahydrofolate deformylase (purU1, PA4314); serine hydroxymethyltransferase (glyA1, PA5415); Serine hydroxymethyltransferase (glyA, PA4602); serine hydroxymethyltransferase (glyA2, PA2444); Bifunctional protein folD (folD, PA1796); Methionine synthase (metH, PA1843); 5,10-methylenetetrahydrofolate reductase (metF, PA0430)

Metabolites:
5-formyl-tetrahydrofolate; trimethyl+sulfonium; dimethyl+sulfide; 5-methyl-tetrahydrofolate; L-homocysteine; L-methionine; CO2; ammonium; NAD+; NADH; NADP+; NADPH; L-serine; 5,10-methylenetetrahydrofolate; glycine; 5,10-methenyltetrahydrofolate; H2O; H+; tetrahydrofolate; formate; ATP; ADP; phosphate; 10-formyl-tetrahydrofolate

Pathway: folate transformations I (PWY-2201)